Reaction: 1,2-Diacyl-sn-glycerol (1,2-di-(11Z)-octadecenoyl, 18:1(11Z)/18:1(11Z)) + 1-octadecanoyl,2-(9Z)-octadecenoyl-sn-glycerol 3-phosphate = Triacylglycerol (18:1(11Z)/18:1(11Z)/18:1(9Z)) + 1-octadecanoyl-sn-glycero-3-phosphate
Not balanced or not checked.
Compounds:
- 1,2-Diacyl-sn-glycerol (1,2-di-(11Z)-octadecenoyl, 18:1(11Z)/18:1(11Z)) (MNXM145577; biggM:12dgr18111Z18111Z)
- 1-octadecanoyl,2-(9Z)-octadecenoyl-sn-glycerol 3-phosphate (MNXM145678; biggM:pa1801819Z)
- Triacylglycerol (18:1(11Z)/18:1(11Z)/18:1(9Z)) (MNXM728165; seedM:cpd30584)
- 1-octadecanoyl-sn-glycero-3-phosphate (MNXM734212; chebi:74565), C21H41O7P, charge -2, SMILES CCCCCCCCCCCCCCCCCC(=O)OC[C@@H](O)COP(=O)([O-])[O-]

The same reaction in each source database:
- ModelSEED: 1,2-Diacyl-sn-glycerol (1,2-di-(11Z)-octadecenoyl, 18:1(11Z)/18:1(11Z)) + 1-octadecanoyl,2-(9Z)-octadecenoyl-sn-glycerol 3-phosphate = 1-octadecanoyl-sn-glycerol 3-phosphate + Triacylglycerol (18:1(11Z)/18:1(11Z)/18:1(9Z))

Names: phospholipid: diacylglycerol acyltransferase (18:1(9Z)); R_PLDAGAT18111Z18111Z1819Z2

Source identifiers: ModelSEED rxn35054
MetaNetX MNXR180812
